IMP biosynthesis via salvage pathway in Streptococcus pyogenes serotype M6 (strain ATCC BAA-946 / MGAS10394)

Class: Purine metabolism

Sub-pathway: IMP from hypoxanthine
Step 1 of 1: Hypoxanthine-guanine phosphoribosyltransferase, gene hpt (M6_Spy0012), UniProt Q5XEL6, EC 2.4.2.8
  hypoxanthine + 5-phospho-alpha-D-ribose 1-diphosphate => IMP + diphosphate [RHEA:17973]
  guanine + 5-phospho-alpha-D-ribose 1-diphosphate => GMP + diphosphate [RHEA:25424]
  Cofactors: Mg(2+)
  Location: Cytoplasm
  Function: Purine salvage pathway enzyme that catalyzes the transfer of the ribosyl-5-phosphate group from 5-phospho-alpha-D-ribose 1-diphosphate (PRPP) to the N9 position of the 6-oxopurines hypoxanthine and guanine to form the corresponding ribonucleotides IMP (inosine 5'-monophosphate) and GMP (guanosine 5'-monophosphate), with the release of PPi.
  Evidence for the pathway: by similarity
